Relations of Homo sapiens INO80 in Comparative Toxicogenomics Database, through Pathway Commons
Gene-to-gene relations here were derived automatically, often by joining two papers through a shared chemical. They need not mean that one gene acts on the other.

INO80 has its expression controlled by INS [PMID 28628672].
INO80 has its state changed by AQP7 [PMID 11972053, 32406909]; AQP9 [PMID 11972053, 19341753, 32406909]; AS3MT [PMID 28537708, 32406909]; CTSL [PMID 23968587, 32406909]; GSTO1 [PMID 16930657, 32406909]; PNP [PMID 12928150, 19248796, 32406909]; SLCO1B1 [PMID 16479312, 32406909].
INO80 is affected by 2,3,7,8-tetrachlorodibenzodioxine [PMID 22574217]; 2-palmitoylglycerol [PMID 37199045]; 3-isobutyl-1-methyl-7H-xanthine [PMID 28628672]; Arsenic Trioxide [PMID 29633893]; CGP 52608 [PMID 28238834]; FR900359 [PMID 37730182]; N(alpha)-methyl-L-tryptophan [PMID 31054353]; acrolein [PMID 32845096]; arsenite(3-) [PMID 32406909]; atrazine [PMID 22378314]; benzo[a]pyrene [PMID 27901495]; bisphenol F [PMID 28628672]; caffeine [PMID 35688186]; copper(II) sulfate [PMID 19549813]; coumarin [PMID 35688186]; cyclosporin A [PMID 20106945]; cypermethrin [PMID 36063984]; dexamethasone [PMID 28628672]; indometacin [PMID 28628672]; lead(0) [PMID 19921347]; ozone [PMID 32845096]; pinostrobin [PMID 37164308]; quercetin [PMID 21632981]; sunitinib [PMID 31533062]; trichostatin A [PMID 28542535].
INO80 is in a complex with G3BP1; RORA.